Possible Homo sapiens genes, matched automatically to the figure's text: CDH2, NELL2, SP1

Caption: RA diffuses across the plasma membrane and RA-receptor (RAR/RXR) complexes bind to the RA response elements (RAREs) of the NELL2 promoter region. These complexes transcriptionally activate NELL2 expression, and, in turn, released NELL2 stimulates the ERK pathway via as yet unknown receptor signaling. The activated ERK increases synthesis of N-cadherin, which mediates cell-cell adhesion and neuronal differentiation.
Paper: Neural Epidermal Growth Factor-Like Like Protein 2 (NELL2) Promotes Aggregation of Embryonic Carcinoma P19 Cells by Inducing N-Cadherin Expression. Dong Hee Kim, et al. PLoS One. 2014;9(1):e85898. PMC3897553, F8
Pathway figure: Neural Epidermal Growth Factor-Like Like Protein 2 (NELL2) Promotes Aggregation of Embryonic Carcinoma P19 Cells by Inducing N-Cadherin Expression
